A KEGG ortholog group

Functional classification
KEGG Orthology (KO) > Brite Hierarchies > Protein families: signaling and cellular processes > Transporters
Transporters > ABC transporters, prokaryotic type > ABC-2 type and other transporters > Polyether ionophore transporter

Name of this ortholog: polyether ionophore transport system ATP-binding protein
KEGG ortholog K25150
Symbol: narA

Genes in model organisms
Mycobacterium tuberculosis H37Rv: Rv1218c

Cross-references
COG: COG1131
TC: 3.A.1.126.3 3.A.1.126.4 3.A.1.126.5

References
Naemi AO et al. NarAB Is an ABC-Type Transporter That Confers Resistance to the Polyether Ionophores Narasin, Salinomycin, and Maduramicin, but Not Monensin. Front Microbiol 11:104 (2020) doi:10.3389/fmicb.2020.00104
